BDF2 regulon
Saccharomyces cerevisiae S288c, YEASTRACT+

Systematic name: YDL070W
Product: Bdf2p
Targets: 361 genes: 0 with DNA binding evidence, 361 with expression evidence, 0 with both
Sign: positive means that the factor raises the gene's expression

Microarray analysis - WT vs TF Deletion (indirect evidence; Reimand 2010, PMID 20385592). Strain BY4741; S288C; R1158. Condition: Standard YPD conditions Dataset ewxtracted from The Longhorn Array Database (LAD). Transcription factor gene deletion. Genes positively regulated (284):
TIM12, OPY1, MRPS9, APD1, KTR4, LDH1, FTH1, SWC5, CHA1, DCC1, CDC39, RDS1, AAD3, CMR1, YDL144C, BDF2, NAT1, ARP2, KIN1, ARG82, AHA1, AKR1, HEL2, YDR274C, SWA2,
SBE2, PFA5, YDR544C, SMB1, YFL068W, YFL067W, EMP47, YFR006W, CDC14, FZF1, SIP2, AIM14, COQ8, LCL3, AFT1, MRH4, MCY1, SNU71, BUD9, YGR117C, VPS62, MRPS35, ZPR1, APL6, YHL050C,
MRP4, NEM1, ERG11, YSC84, ARG4, YHI9, YNG2, TOM71, ARO9, CRP1, MTG2, YHR214W, YHR214W-A, YHR217C, YHR219W, UBP7, AXL2, LYS12, TIM44, BAR1, SGN1, PRI1, DSN1, STS1, YIR016W,
MGA2, IDS2, NIT2, TAH11, KCH1, IME1, YJR128W, MNS1, BAT2, HXT16, DBR1, RPT1, VPH2, CWP1, SMY1, STB6, RTT109, YEH2, ADE16, RSC58, FRE8, MEF1, FMP25, ALT1, YLR108C,
MSL5, APC2, ACF2, SEC10, SWI6, TOS4, HRD3, CPR6, BUR2, RCK2, HSP60, LCB5, NEJ1, COQ11, ACO1, NMA1, VPS38, DCR2, MDM30, VPS33, BER1, SPP382, MAG2, CNA1, MRPL4,
SST2, YRF1-4, ERO1, GTR1, ATR1, DUS1, DAK1, YMD8, YOX1, YML6, NSE5, VRL1, YMR027W, MSN2, CSM3, ARG7, KAR5, UBX4, AIP1, ATP25, MUB1, HFD1, SIP5, FDO1, NUP53,
ALD2, SPT21, HSC82, GYL1, ERG12, SCJ1, SKY1, ERG8, MTF1, PEP5, RNH1, YKU70, DSS1, HER2, YME2, PRE5, YRF1-6, PEX6, VNX1, SKP2, PCL1, HCH1, PRM1, MET2, PDR17,
RTC4, TEX1, MPA43, ZWF1, IES2, DUG3, CUZ1, DCP2, MKS1, FKH2, YDJ1, MSG5, LAP2, IDH1, CIT1, SEC12, BUD17, ALG12, ABZ1, ARC35, PET494, HOL1, AIF1, ENB1, FRE7,
CTR9, MCH4, PAP2, SKM1, MSH2, DUF1, ATG19, MDM20, YOL075C, HST1, RTG1, RIB2, YOL057W, THI20, MDM38, LAG2, CSI2, TOP1, PET127, STI1, HIR2, YOR041C, WHI2, SGO1, UFE1,
SKI7, PTC5, MKK1, RRG7, SNU66, COT1, FRT1, MIP1, TEA1, YOR342C, MSC6, YOR365C, SCP1, ALD4, AMF1, YRF1-7, MDL2, CUB1, APM1, BBP1, HSP82, POS5, TRE1, NIP100, MRX4,
TFB2, VPS30, BEM3, CAR1, SSE1, SYH1, MSD1, FMP30, SSU1, BRO1, SEN54, RGL1, TIM50, ALD6, LGE1, KTR6, SUV3, SWI1, NCR1, EAF3, SEC8, CNE1, GIP4, PRM9, SWH1,
YBL113C, SHP1, PIN4, SLA1, ETR1, MRPL8, LAS21, GYP6, YIL080W

Microarray analysis - WT vs TF Deletion (indirect evidence; Reimand 2010, PMID 20385592). Strain BY4741; S288C; R1158. Condition: Standard YPD conditions Dataset ewxtracted from The Longhorn Array Database (LAD). Transcription factor gene deletion. Genes negatively regulated (77):
PHO5, PMP1, RPP1B, RPS16B, RPP1A, YET3, RPS29B, HEM13, RPS13, YDR133C, CCW22, PMP3, YDR417C, RPL37B, HYP2, SNU13, PMP2, ERG28, VTC1, RPL23B, ZRT1, RPL30, ACB1, YGR051C, YHB1,
NOP10, RPL16A, HOS4, TIR3, NRE1, RPS22A, ANB1, RPL43B, YMR1, URA1, EAP1, CWP2, TMA19, GMH1, CCW12, YLR297W, RPL38, YLR366W, RPS22B, RPL31B, YLR416C, DIF1, RCH1, YMR084W, GAT2,
RPL18B, RPL42A, YNL043C, YOL162W, YOL160W, GAS4, RPS19A, LDS2, SMC5, YOL014W, YOR008C-A, YOR082C, RPS7A, RPS28A, RPL33B, IRC13, RPS10A, NIP7, RPL33A, YPL142C, CIP1, RPL43A, NHP6A, YPR053C, RPL23A,
HTB2, NET1
